MNXR164620: reaction in the MetaNetX namespace

Reaction: S-(long-chain fatty acyl)-L-cysteine residue (MNXM163573) + CoA (MNXM727276) = an acyl-CoA (MNXM729253) + [Protein]-L-cysteine (MNXM73306)
Not balanced or not checked.

The same reaction in each source database:
- MetaCyc RXN-20152: a [protein]-L-cysteine + an acyl-CoA <= a [protein] S-acyl-L-cysteine + coenzyme A
